Metabolic pathways in Corynebacterium striatum (part 3 of 3)
Subsystem of iCstr1115FB23 (BioModels MODEL2304270002), a genome-scale metabolic model of Corynebacterium striatum. It holds 465 reactions and 396 genes.

315. 3,4-Dihydroxy-2-butanone-4-phosphate synthase, EC 4.1.99.12
   D-Ribulose 5-phosphate => 3,4-dihydroxy-2-butanone 4-phosphate + Formate + H+  (default)

316. Riboflavin synthase, EC 2.5.1.78, 2.5.1.9
   4-(1-D-Ribitylamino)-5-aminouracil + 3,4-dihydroxy-2-butanone 4-phosphate => 6,7-Dimethyl-8-(1-D-ribityl)lumazine + 2 H2O + Phosphate + H+  (default)
   Genes: ribH [I6I72_00755]

317. Riboflavin synthase, EC 2.5.1.9
   2 6,7-Dimethyl-8-(1-D-ribityl)lumazine + 2 H+ => 4-(1-D-Ribitylamino)-5-aminouracil + Riboflavin  (default)
   Genes: I6I72_RS00765 [I6I72_00765]

318. Riboflavin kinase, EC 2.7.1.26
   ATP + Riboflavin + H+ => ADP + FMN C17H19N4O9P  (default)
   Genes: I6I72_RS12355 [I6I72_12355]

319. Acid phosphatase (FMN), EC 3.1.3.102, 3.1.3.2
   FMN C17H19N4O9P + H2O => Phosphate + Riboflavin + 2 H+  (default)
   Genes: I6I72_RS11220 [I6I72_11220] or I6I72_RS02515 [I6I72_02515]

320. FMN adenylyltransferase, EC 2.7.7.2
   ATP + FMN C17H19N4O9P + H+ => FAD + Diphosphate  (default)
   Genes: I6I72_RS12355 [I6I72_12355]

321. FMN reductase, EC 1.5.1.-, 1.5.1.36, 1.5.1.39, 1.5.1.41, 1.5.1.42
   FMN C17H19N4O9P + NADH => Reduced FMN + NAD+ + H+  (default)
   Genes: I6I72_RS13150 [I6I72_13150] or I6I72_RS06655 [I6I72_06655]

322. FMN reductase, EC 1.5.1.-, 1.5.1.38, 1.5.1.39
   FMN C17H19N4O9P + NADPH => Reduced FMN + NADP+ + H+  (default)
   Genes: I6I72_RS06655 [I6I72_06655]

323. Ribulose 5-phosphate 3-epimerase, EC 5.1.3.1
   D-Ribulose 5-phosphate <=> D-Xylulose 5-phosphate  (default)
   Genes: rpe [I6I72_00775]

324. Glutathione hydralase (periplasmic), EC 3.4.19.13
   Reduced glutathione + H2O => Cys Gly + L-Glutamate  (default)

325. GTP cyclohydrolase II (25drapp), EC 3.5.4.25
   GTP + 3 H2O => 2,5-Diamino-6-(ribosylamino)-4-(3H)-pyrimidinone 5'-phosphate + Formate + 2 H+ + Diphosphate  (default)
   Genes: I6I72_RS00760 [I6I72_00760]

326. Diaminohydroxyphosphoribosylaminopryrimidine deaminase (25drapp), EC 3.5.4.26
   2,5-Diamino-6-(ribosylamino)-4-(3H)-pyrimidinone 5'-phosphate + H2O + H+ => 5-Amino-6-(5'-phosphoribosylamino)uracil + Ammonium  (default)
   Genes: I6I72_RS12950 [I6I72_12950] or ribD [I6I72_00770]

327. 5-amino-6-(5-phosphoribosylamino)uracil reductase, EC 1.1.1.193
   5-Amino-6-(5'-phosphoribosylamino)uracil + H+ + NADPH => 5-Amino-6-(5'-phosphoribitylamino)uracil + NADP+  (default)
   Genes: I6I72_RS12950 [I6I72_12950] or ribD [I6I72_00770]

328. Pyrimidine phosphatase, EC 3.1.3.-, 3.1.3.104
   5-Amino-6-(5'-phosphoribitylamino)uracil + H2O => 4-(1-D-Ribitylamino)-5-aminouracil + Phosphate  (default)
   Genes: I6I72_RS02515 [I6I72_02515]

329. GTP diphosphokinase, EC 2.7.6.5
   ATP + GTP => AMP + Guanosine 3'-diphosphate 5'-triphosphate  (default)
   Genes: I6I72_RS13095 [I6I72_13095]

330. 3-hydroxyadipyl-CoA dehydrogenase (NAD+), EC 1.1.1.157, 1.1.1.35
   (3S)-3-Hydroxyadipyl-CoA + NAD+ <=> H+ + NADH + 3-Oxoadipyl-CoA  (default)

331. 3-oxoadipyl-CoA thiolase, EC 2.3.1.16, 2.3.1.174
   CoA + 3-Oxoadipyl-CoA => Acetyl-CoA + Succinyl-CoA  (default)
   Genes: I6I72_RS07995 [I6I72_07995]

332. HCO3 equilibration reaction, EC 4.2.1.1
   CO2 + H2O <=> H+ + Bicarbonate  (default)
   Genes: I6I72_RS09355 [I6I72_09355] (can also be spontaneous)

333. Histidase r, EC 4.3.1.3
   L-Histidine => Ammonium + Urocanate  (default)
   Genes: hutH [I6I72_01700]

334. Urocanase, EC 4.2.1.49
   H2O + Urocanate => 4-Imidazolone-5-propanoate  (default)
   Genes: hutU [I6I72_01695]

335. Imidazolonepropionase, EC 3.5.2.7
   4-Imidazolone-5-propanoate + H2O => N-Formimidoyl-L-glutamate  (default)
   Genes: hutI [I6I72_01690]

336. Formimidoylglutamase, EC 3.5.3.8
   N-Formimidoyl-L-glutamate + H2O => Formamide + L-Glutamate  (default)
   Genes: hutG [I6I72_01710]

337. FORAMD, EC 3.5.1.49
   Formamide + H2O => Formate + Ammonium  (default)

338. 4-hydroxy-2-oxopentanoate aldolase, EC 4.1.2.n4, 4.1.3.39
   4-Hydroxy-2-oxopentanoate => Acetaldehyde + Pyruvate  (default)

339. Trans-4-Hydroxy-L-proline:NAD+ 5-oxidoreductase Arginine and proline metabolism EC:1.5.1.2, EC 1.5.1.12
   Trans 4 Hydroxy L proline + NAD+ <=> L 1 Pyrroline 3 hydroxy 5 carboxylate + 2 H+ + NADH  (default)
   Genes: I6I72_RS08875 [I6I72_08875]

340. L-1-pyrroline-3-hydroxy-5-carboxylate dehydrogenase, EC 1.2.1.88, 1.5.1.12
   L 1 Pyrroline 3 hydroxy 5 carboxylate + 2 H2O + NAD+ => L erythro 4 Hydroxyglutamate + H+ + NADH  (default)
   Genes: I6I72_RS08875 [I6I72_08875]

341. 4HGLSD, EC 1.2.1.88
   L 4 Hydroxyglutamate semialdehyde + H2O + NAD+ <=> L erythro 4 Hydroxyglutamate + 2 H+ + NADH  (default)
   Genes: I6I72_RS08875 [I6I72_08875]

342. PHCHGS
   L 1 Pyrroline 3 hydroxy 5 carboxylate + H2O + H+ <=> L 4 Hydroxyglutamate semialdehyde  (default)

343. Hydroxypyruvate reductase (NADH), EC 1.1.1.26, 1.1.1.29, 1.1.1.81
   H+ + Hydroxypyruvate + NADH => (R)-Glycerate + NAD+  (default)
   Genes: I6I72_RS10645 [I6I72_10645]

344. Glycerate kinase, EC 2.7.1.31
   ATP + (R)-Glycerate => 3-Phospho-D-glycerate + ADP + H+  (default)
   Genes: I6I72_RS12845 [I6I72_12845] or I6I72_RS11950 [I6I72_11950]

345. Phosphoglycerate dehydrogenase, EC 1.1.1.95
   3-Phospho-D-glycerate + NAD+ => 3-Phosphohydroxypyruvate + H+ + NADH  (default)
   Genes: I6I72_RS10645 [I6I72_10645] or serA [I6I72_01070]

346. Phosphoglycerate mutase, EC 5.4.2.1, 5.4.2.11, 5.4.2.12
   D-Glycerate 2-phosphate <=> 3-Phospho-D-glycerate  (default)
   Genes: I6I72_RS08410 [I6I72_08410] or I6I72_RS10695 [I6I72_10695] or I6I72_RS05350 [I6I72_05350]

347. Glycerate kinase, EC 2.7.1.165, 2.7.1.31
   ATP + (R)-Glycerate => D-Glycerate 2-phosphate + ADP + H+  (default)
   Genes: I6I72_RS12845 [I6I72_12845] or I6I72_RS11950 [I6I72_11950]

348. Hydroxypyruvate reductase (NADPH), EC 1.1.1.79, 1.1.1.81
   H+ + Hydroxypyruvate + NADPH => (R)-Glycerate + NADP+  (default)
   Genes: I6I72_RS10645 [I6I72_10645]

349. Homoserine dehydrogenase (NADPH), EC 1.1.1.3
   L-Homoserine + NADP+ <=> L-Aspartate 4-semialdehyde + H+ + NADPH  (default)
   Genes: I6I72_RS01580 [I6I72_01580]

350. Homoserine kinase, EC 2.7.1.39
   ATP + L-Homoserine => ADP + H+ + O-Phospho-L-homoserine  (default)
   Genes: thrB [I6I72_01575]

351. Threonine synthase, EC 4.2.3.1
   H2O + O-Phospho-L-homoserine => Phosphate + L-Threonine  (default)
   Genes: thrC [I6I72_11305]

352. L threonine kinase, EC 2.7.1.177
   ATP + L-Threonine => ADP + H+ + L-Threonine O-3-phosphate  (default)
   Genes: pknB [I6I72_07065]

353. Threonine aldolase, EC 4.1.2.48, 4.1.2.5
   L-Threonine => Acetaldehyde + Glycine  (default)
   Genes: I6I72_RS04445 [I6I72_04445]

354. L-threonine dehydrogenase, EC 1.1.1.103
   NAD+ + L-Threonine => L-2-Amino-3-oxobutanoate + H+ + NADH  (default)
   Genes: I6I72_RS05650 [I6I72_05650]

355. L-threonine deaminase, EC 4.3.1.19
   L-Threonine => 2-Oxobutanoate + Ammonium  (default)
   Genes: ilvA [I6I72_11800] or I6I72_RS12660 [I6I72_12660]

356. Inosine hydrolase, EC 3.2.2.1, 3.2.2.2, 3.2.2.8
   H2O + Inosine => Hypoxanthine + D-Ribose  (default)
   Genes: uriH [I6I72_12820] or I6I72_RS00610 [I6I72_00610]

357. Hypoxanthine phosphoribosyltransferase (Hypoxanthine), EC 2.4.2.8
   Hypoxanthine + 5-Phospho-alpha-D-ribose 1-diphosphate => IMP + Diphosphate  (default)
   Genes: hpt [I6I72_09240] or I6I72_RS06735 [I6I72_06735]

358. IMP dehydrogenase, EC 1.1.1.205
   H2O + IMP + NAD+ => H+ + NADH + Xanthosine 5'-phosphate  (default)
   Genes: I6I72_RS01060 [I6I72_01060] or (I6I72_RS04480 [I6I72_04480] and guaB [I6I72_04485])

359. Isopentenyl-diphosphate D-isomerase, EC 5.3.3.2
   Isopentenyl diphosphate <=> Dimethylallyl diphosphate  (default)
   Genes: idi [I6I72_10840]

360. Dimethylallyltranstransferase, EC 2.5.1.1
   Dimethylallyl diphosphate + Isopentenyl diphosphate => Geranyl diphosphate + Diphosphate  (default)
   Genes: I6I72_RS11600 [I6I72_11600]

361. Geranyltranstransferase, EC 2.5.1.10
   Geranyl diphosphate + Isopentenyl diphosphate => Farnesyl diphosphate + Diphosphate  (default)
   Genes: I6I72_RS02190 [I6I72_02190]

362. Farnesyltranstransferase, EC 2.5.1.29
   Farnesyl diphosphate + Isopentenyl diphosphate => Geranylgeranyl diphosphate + Diphosphate  (default)
   Genes: I6I72_RS11600 [I6I72_11600]

363. 3-isopropylmalate dehydrogenase, EC 1.1.1.85
   3-Carboxy-2-hydroxy-4-methylpentanoate + NAD+ => 3-Carboxy-4-methyl-2-oxopentanoate + H+ + NADH  (default)
   Genes: I6I72_RS01065 [I6I72_01065]

364. 2-Oxo-4-methyl-3-carboxypentanoate decarboxylation, EC 1.1.1.85
   3-Carboxy-4-methyl-2-oxopentanoate + H+ => 4-Methyl-2-oxopentanoate + CO2  (default)
   Genes: none (spontaneous)

365. 3-isopropylmalate dehydratase, EC 4.2.1.33
   3-Carboxy-2-hydroxy-4-methylpentanoate <=> 2-Isopropylmaleate + H2O  (default)
   Genes: leuD [I6I72_00945] and leuC [I6I72_00950]

366. Lactaldehyde dehydrogenase, EC 1.2.1.22
   H2O + L-Lactaldehyde + NAD+ => 2 H+ + L-Lactate + NADH  (default)
   Genes: exaC [I6I72_08920]

367. Mannose 1 phosphate guanylyltransferase, EC 2.7.7.13
   GTP + H+ + D-Mannose 1-phosphate => GDP-D-mannose + Diphosphate  (default)
   Genes: manB [I6I72_03510]

368. Mannose-1-phosphate guanylyltransferase (GDP), EC 2.7.7.22
   GDP + H+ + D-Mannose 1-phosphate => GDP-D-mannose + Phosphate  (default)
   Genes: manB [I6I72_03510]

369. 3-Methylbutanoyl-CoA:(acceptor) 2,3-oxidoreductase, EC 1.3.8.4, 1.3.8.7, 1.3.99.10
   FAD + Isovaleryl-CoA <=> 3-Methylbut-2-enoyl-CoA + FADH2 + 2 H+  (default)

370. 5-Methylcytosine aminohydrolase, EC 3.5.4.1
   5-Methylcytosine + H2O + H+ => Ammonium + Thymine  (default)
   Genes: I6I72_RS06385 [I6I72_06385]

371. L-methionine-S-oxide reductase, EC 1.8.4.13, 1.8.4.14
   L-Methionine Sulfoxide + Reduced thioredoxin => H2O + L-Methionine + Oxidized thioredoxin  (default)
   Genes: trxA [I6I72_07300] or trxA [I6I72_08225] or msrA [I6I72_08365] or (trxA [I6I72_07300] and msrA [I6I72_08365]) or (trxA [I6I72_08225] and msrA [I6I72_08365])

372. Myo-inositol 1-phosphatase, EC 3.1.3.25
   H2O + 1D-myo-Inositol 1-phosphate => Myo-Inositol + Phosphate  (default)
   Genes: I6I72_RS11895 [I6I72_11895] or I6I72_RS12885 [I6I72_12885] or I6I72_RS02925 [I6I72_02925]

373. NAD diphosphatase, EC 3.6.1.22, 3.6.1.9
   H2O + NAD+ => AMP + 2 H+ + NMN  (default)
   Genes: ligA [I6I72_01275] or I6I72_RS03300 [I6I72_03300]

374. Nicotinamide-nucleotide adenylyltransferase, EC 2.7.7.1, 2.7.7.18
   ATP + H+ + NMN => NAD+ + Diphosphate  (default)
   Genes: nadD [I6I72_10685]

375. Nicotinamide-nucleotide amidase, EC 3.5.1.42
   H2O + NMN => Ammonium + Nicotinate D-ribonucleotide  (default)
   Genes: I6I72_RS12440 [I6I72_12440]

376. NAD kinase, EC 2.7.1.23
   ATP + NAD+ => ADP + H+ + NADP+  (default)
   Genes: I6I72_RS13525 [I6I72_13525]

377. NAD nucleosidase, EC 3.2.2.5, 3.2.2.6, 3.5.1.-
   H2O + NAD+ => ADPribose + H+ + Nicotinamide  (default)

378. Nicotinamidase, EC 3.5.1.19
   H2O + Nicotinamide => Nicotinate + Ammonium  (default)
   Genes: I6I72_RS10045 [I6I72_10045]

379. Nucleotide phosphatase, EC 2.4.2.1
   H+ + Nicotinate + Alpha-D-Ribose 1-phosphate => Nicotinate D-ribonucleoside + Phosphate  (default)

380. Nucleoside-diphosphate kinase (ATP:GDP), EC 2.7.4.6
   ATP + GDP <=> ADP + GTP  (default)
   Genes: ndk [I6I72_10595]

381. Nucleoside-diphosphate kinase (ATP:UDP), EC 2.7.4.6
   ATP + UDP <=> ADP + UTP  (default)
   Genes: ndk [I6I72_10595]

382. CTP synthase  NH3, EC 6.3.4.2
   ATP + Ammonium + UTP => ADP + CTP + 2 H+ + Phosphate  (default)
   Genes: I6I72_RS11325 [I6I72_11325]

383. Nucleoside triphosphate pyrophosphorylase (utp), EC 3.6.1.8, 3.6.1.9
   H2O + UTP => H+ + Diphosphate + UMP  (default)
   Genes: I6I72_RS02270 [I6I72_02270] or I6I72_RS04000 [I6I72_04000]

384. 5'-nucleotidase (UMP), EC 3.1.3.5
   H2O + UMP => Phosphate + Uridine  (default)
   Genes: I6I72_RS07115 [I6I72_07115] or I6I72_RS11180 [I6I72_11180]

385. Uridine hydrolase, EC 3.2.2.3
   H2O + Uridine => D-Ribose + Uracil  (default)
   Genes: uriH [I6I72_12820]

386. Uracil phosphoribosyltransferase, EC 2.4.2.9
   5-Phospho-alpha-D-ribose 1-diphosphate + Uracil => Diphosphate + UMP  (default)
   Genes: pyrR [I6I72_00850] or upp [I6I72_04095]

387. UMP kinase, EC 2.7.4.14, 2.7.4.22, 2.7.4.4
   ATP + UMP <=> ADP + UDP  (default)
   Genes: panC [I6I72_10550] or (pyrH [I6I72_12195] and cmk [I6I72_00020])

388. Ribonucleoside triphosphate reductase  UTP, EC 1.17.4.2
   Reduced thioredoxin + UTP => DUTP + H2O + Oxidized thioredoxin  (default)
   Genes: nrdI [I6I72_09830] or I6I72_RS04915 [I6I72_04915]

389. 5'-nucleotidase (CMP), EC 3.1.3.5, 3.1.3.91
   CMP + H2O => Cytidine + Phosphate  (default)
   Genes: I6I72_RS11180 [I6I72_11180]

390. Cytidine hydrolase, EC 3.2.2.3, 3.2.2.8
   Cytidine + H2O => Cytosine + D-Ribose  (default)
   Genes: uriH [I6I72_12820]

391. Cytosine deaminase, EC 3.5.4.1
   Cytosine + H2O + H+ => Ammonium + Uracil  (default)
   Genes: I6I72_RS06385 [I6I72_06385]

392. 5'-nucleotidase (AMP), EC 3.1.3.5
   AMP + H2O => Adenosine + Phosphate  (default)
   Genes: I6I72_RS11180 [I6I72_11180]

393. Nucleoside-triphosphatase (ATP), EC 3.6.1.15, 3.6.1.3, 3.6.1.5, 3.6.1.8, 3.6.3.1, 3.6.3.10, 3.6.3.11, 3.6.3.12, 3.6.3.14, 3.6.3.15, 3.6.3.16, 3.6.3.17, 3.6.3.18, 3.6.3.19, 3.6.3.2, 3.6.3.20, 3.6.3.21, 3.6.3.22, 3.6.3.23, 3.6.3.24, 3.6.3.25, 3.6.3.26, 3.6.3.27, 3.6.3.28, 3.6.3.29, 3.6.3.3, 3.6.3.30, 3.6.3.31, 3.6.3.32, 3.6.3.33, 3.6.3.34, 3.6.3.35, 3.6.3.36, 3.6.3.37, 3.6.3.38, 3.6.3.39, 3.6.3.4, 3.6.3.40, 3.6.3.41, 3.6.3.42, 3.6.3.43, 3.6.3.44, 3.6.3.46, 3.6.3.47, 3.6.3.48, 3.6.3.49, 3.6.3.5, 3.6.3.50, 3.6.3.51, 3.6.3.52, 3.6.3.53, 3.6.3.54, 3.6.3.6, 3.6.3.7, 3.6.3.8, 3.6.3.9, 3.6.4.1, 3.6.4.10, 3.6.4.11, 3.6.4.12, 3.6.4.13, 3.6.4.2, 3.6.4.3, 3.6.4.4, 3.6.4.5, 3.6.4.6, 3.6.4.7, 3.6.4.8, 3.6.4.9
   ATP + H2O => ADP + H+ + Phosphate  (default)
   Genes: dnaK [I6I72_08900] or rsgA [I6I72_03380]

394. Nucleoside-triphosphatase (ITP), EC 3.6.1.5
   H2O + ITP => H+ + IDP + Phosphate  (default)
   Genes: rsgA [I6I72_03380]

395. Nucleoside-triphosphatase (GTP), EC 3.6.1.15, 3.6.1.5, 3.6.5.1, 3.6.5.2, 3.6.5.3, 3.6.5.4, 3.6.5.5, 3.6.5.6
   GTP + H2O => GDP + H+ + Phosphate  (default)
   Genes: hflX [I6I72_12550] or selB [I6I72_01960] or I6I72_RS02040 [I6I72_02040] or ychF [I6I72_02065] or rsgA [I6I72_03380] or fusA [I6I72_04900] or (typA [I6I72_01925] and I6I72_RS02385 [I6I72_02385] and tuf [I6I72_04895])

396. Nucleoside triphosphate pyrophosphorylase (xtp), EC 3.6.1.-, 3.6.1.66
   H2O + XTP => H+ + Diphosphate + Xanthosine 5'-phosphate  (default)
   Genes: rdgB [I6I72_09915]

397. Nucleoside triphosphate pyrophosphorylase (gtp), EC 3.6.1.-, 3.6.1.8, 3.6.1.9
   GTP + H2O => GMP + H+ + Diphosphate  (default)
   Genes: I6I72_RS08785 [I6I72_08785] or I6I72_RS02270 [I6I72_02270]

398. Nucleoside triphosphate pyrophosphorylase (atp), EC 3.6.1.8, 3.6.1.9
   ATP + H2O => AMP + H+ + Diphosphate  (default)
   Genes: I6I72_RS02270 [I6I72_02270]

399. Nucleoside triphosphate pyrophosphorylase (itp), EC 3.6.1.-, 3.6.1.8, 3.6.1.9
   H2O + ITP => H+ + IMP + Diphosphate  (default)
   Genes: rdgB [I6I72_09915]

400. 2-oxo-hept-3-ene-1,7-dioate hydratase, EC 4.2.1.-
   2-Oxohept-3-ene-1,7-dioate + H2O => 2,4-Dihydroxyhept-2-enedioate  (default)
   Genes: hpaH [I6I72_07460]

401. 2,4-dihydroxyhept-2-ene-1,7-dioic acid aldolase, EC 4.1.2.52
   2,4-Dihydroxyhept-2-enedioate => Pyruvate + Succinic semialdehyde  (default)
   Genes: I6I72_RS07465 [I6I72_07465]

402. Orotidine-5'-phosphate decarboxylase, EC 4.1.1.23
   H+ + Orotidine 5'-phosphate => CO2 + UMP  (default)
   Genes: pyrF [I6I72_00825]

403. Orotate phosphoribosyltransferase, EC 2.4.2.10
   Orotidine 5'-phosphate + Diphosphate <=> Orotate + 5-Phospho-alpha-D-ribose 1-diphosphate  (default)
   Genes: pyrE [I6I72_08985]

404. ATP phosphoribosyltransferase, EC 2.4.2.17
   ATP + 5-Phospho-alpha-D-ribose 1-diphosphate + 6 H+ => Diphosphate + 1-(5-Phosphoribosyl)-ATP  (default)
   Genes: hisG [I6I72_00475]

405. Phosphoribosyl-ATP pyrophosphatase, EC 3.6.1.31
   H2O + 1-(5-Phosphoribosyl)-ATP => 7 H+ + Diphosphate + 1-(5-Phosphoribosyl)-AMP  (default)
   Genes: I6I72_RS00480 [I6I72_00480]

406. Phosphoribosyl-AMP cyclohydrolase, EC 3.5.4.19
   H2O + 1-(5-Phosphoribosyl)-AMP => 1-(5-Phosphoribosyl)-5-[(5-phosphoribosylamino)methylideneamino]imidazole-4-carboxamide  (default)
   Genes: hisI [I6I72_11905]

407. 1-(5-phosphoribosyl)-5-[(5-phosphoribosylamino)methylideneamino)imidazole-4-carboxamide isomerase, EC 5.3.1.16
   1-(5-Phosphoribosyl)-5-[(5-phosphoribosylamino)methylideneamino]imidazole-4-carboxamide <=> 5-[(5-phospho-1-deoxyribulos-1-ylamino)methylideneamino]-1-(5-phosphoribosyl)imidazole-4-carboxamide  (default)
   Genes: priA [I6I72_11890]

408. Xanthine phosphoribosyltransferase, EC 2.4.2.22, 2.4.2.8
   5-Phospho-alpha-D-ribose 1-diphosphate + Xanthine => Diphosphate + Xanthosine 5'-phosphate  (default)
   Genes: hpt [I6I72_09240] or I6I72_RS06735 [I6I72_06735]

409. 6-phosphogluconolactonase, EC 3.1.1.31
   6-phospho-D-glucono-1,5-lactone + H2O => 6-Phospho-D-gluconate + H+  (default)
   Genes: pgl [I6I72_00705]

410. Phosphomannomutase, EC 5.4.2.8
   D-Mannose 1-phosphate <=> D-Mannose 6-phosphate  (default)
   Genes: I6I72_RS11150 [I6I72_11150] or I6I72_RS03490 [I6I72_03490]

411. Guanosine-3',5'-bis(diphosphate) 3'-diphosphatase, EC 3.1.7.2
   H2O + Guanosine 3',5'-bis(diphosphate) => GDP + Diphosphate + H+  (default)
   Genes: I6I72_RS00960 [I6I72_00960]

412. Pyridoxal 5-phosphate phosphatase, EC 3.1.3.74
   H2O + Pyridoxal 5'-phosphate => Phosphate + Pyridoxal  (default)
   Genes: I6I72_RS11180 [I6I72_11180]

413. Pyridoxine:NADP+ 4-oxidoreductase, EC 1.1.1.65
   H+ + NADPH + Pyridoxal => NADP+ + Pyridoxine  (default)
   Genes: I6I72_RS05530 [I6I72_05530]

414. Pyridoxine kinase, EC 2.7.1.35
   ATP + Pyridoxine => ADP + H+ + Pyridoxine 5'-phosphate  (default)
   Genes: pdxY [I6I72_10970]

415. Ribonucleoside-diphosphate reductase (ADP), EC 1.17.4.1
   ADP + Reduced thioredoxin => DADP + H2O + Oxidized thioredoxin  (default)
   Genes: trxA [I6I72_07300] or trxA [I6I72_08225] or nrdI [I6I72_09830] or nrdF [I6I72_10490] or nrdI [I6I72_10500] or (nrdE [I6I72_09835] and nrdF [I6I72_09845]) or (nrdE [I6I72_09835] and nrdF [I6I72_10490])

416. Nucleoside-diphosphate kinase (ATP:dADP), EC 2.7.4.6
   ATP + DADP <=> ADP + DATP  (default)
   Genes: ndk [I6I72_10595]

417. Ribonucleoside-diphosphate reductase (GDP), EC 1.17.4.1
   GDP + Reduced thioredoxin => DGDP + H2O + Oxidized thioredoxin  (default)
   Genes: trxA [I6I72_07300] or trxA [I6I72_08225] or nrdI [I6I72_09830] or nrdI [I6I72_10500] or (nrdE [I6I72_09835] and nrdF [I6I72_09845]) or (nrdE [I6I72_09835] and nrdF [I6I72_10490])

418. Deoxyguanylate kinase (dGMP:ATP), EC 2.7.4.12, 2.7.4.13, 2.7.4.8
   ATP + DGMP <=> ADP + DGDP  (default)
   Genes: gmk [I6I72_00815]

419. Nucleoside-diphosphate kinase (ATP:dGDP), EC 2.7.4.6
   ATP + DGDP <=> ADP + DGTP  (default)
   Genes: ndk [I6I72_10595]

420. Nucleoside triphosphate pyrophosphorylase (dgtp), EC 3.6.1.-, 3.6.1.19, 3.6.1.9
   DGTP + H2O => DGMP + H+ + Diphosphate  (default)
   Genes: I6I72_RS08785 [I6I72_08785] or I6I72_RS02270 [I6I72_02270]

421. Nucleoside triphosphate tripolyhydrolase, EC 3.1.5.1
   DGTP + H2O => Deoxyguanosine + Inorganic triphosphate  (default)
   Genes: I6I72_RS11030 [I6I72_11030]

422. Ribonucleoside-diphosphate reductase (UDP), EC 1.17.4.1
   Reduced thioredoxin + UDP => DUDP + H2O + Oxidized thioredoxin  (default)
   Genes: trxA [I6I72_07300] or trxA [I6I72_08225] or nrdI [I6I72_09830] or nrdF [I6I72_10490] or nrdI [I6I72_10500] or (nrdE [I6I72_09835] and nrdF [I6I72_09845]) or (nrdE [I6I72_09835] and nrdF [I6I72_10490])

423. Ribonucleoside triphosphate reductase  ATP, EC 1.17.4.2
   ATP + Reduced thioredoxin => DATP + H2O + Oxidized thioredoxin  (default)
   Genes: nrdI [I6I72_09830] or I6I72_RS04915 [I6I72_04915]

424. Ribonucleoside triphosphate reductase  GTP, EC 1.17.4.2
   GTP + Reduced thioredoxin => DGTP + H2O + Oxidized thioredoxin  (default)
   Genes: nrdI [I6I72_09830] or I6I72_RS04915 [I6I72_04915]

425. Sulfate adenylyltransferase, EC 2.7.7.4
   ATP + H+ + Sulfate => Adenosine 5'-phosphosulfate + Diphosphate  (default)
   Genes: cysD [I6I72_08825] and I6I72_RS08830 [I6I72_08830]

426. Adenylyl-sulfate kinase, EC 2.7.1.25
   Adenosine 5'-phosphosulfate + ATP => ADP + H+ + 3'-Phosphoadenylyl sulfate  (default)
   Genes: I6I72_RS08830 [I6I72_08830]

427. 3'-Phospho-5'-adenylyl sulfate 3'-phosphohydrolase, EC 3.1.3.7
   H2O + 3'-Phosphoadenylyl sulfate => Adenosine 5'-phosphosulfate + Phosphate  (default)
   Genes: I6I72_RS02925 [I6I72_02925]

428. Phosphoadenylyl-sulfate reductase (thioredoxin), EC 1.8.4.8
   3'-Phosphoadenylyl sulfate + Reduced thioredoxin => 2 H+ + Adenosine 3',5'-bisphosphate + Sulfite + Oxidized thioredoxin  (default)
   Genes: trxA [I6I72_07300] or trxA [I6I72_08225] or I6I72_RS08820 [I6I72_08820]

429. Sarcosine oxidase, EC 1.5.3.1
   H2O + O2 + Sarcosine => Formaldehyde + Glycine + Hydrogen peroxide  (default)

430. Aldehyde dehydrogenase  formaldehyde  NAD, EC 1.2.1.46
   Formaldehyde + H2O + NAD+ => Formate + 2 H+ + NADH  (default)
   Genes: I6I72_RS01225 [I6I72_01225] or I6I72_RS05650 [I6I72_05650]

431. D sorbitol dehydrogenase  D fructose producing, EC 1.1.1.14, 1.1.1.15
   NAD+ + D-Sorbitol => D-Fructose + H+ + NADH  (default)
   Genes: I6I72_RS11735 [I6I72_11735]

432. Hexokinase (D-fructose:ATP), EC 2.7.1.1, 2.7.1.4
   ATP + D-Fructose => ADP + D-Fructose 6-phosphate + H+  (default)
   Genes: I6I72_RS04790 [I6I72_04790]

433. Succinyl-diaminopimelate desuccinylase, EC 3.5.1.18
   H2O + N-Succinyl-LL-2,6-diaminoheptanedioate => LL-2,6-Diaminoheptanedioate + Succinate  (default)
   Genes: dapE [I6I72_01865] or I6I72_RS06805 [I6I72_06805]

434. Diaminopimelate epimerase, EC 5.1.1.7
   LL-2,6-Diaminoheptanedioate <=> Meso-2,6-Diaminoheptanedioate  (default)
   Genes: dapF [I6I72_12535]

435. Diaminopimelate decarboxylase, EC 4.1.1.20
   Meso-2,6-Diaminoheptanedioate + H+ => CO2 + L-Lysine  (default)
   Genes: lysA [I6I72_01585]

436. Lysine decarboxylase, EC 4.1.1.18
   H+ + L-Lysine => 1,5-Diaminopentane + CO2  (default)
   Genes: I6I72_RS01860 [I6I72_01860]

437. Thiamine-phosphate diphosphorylase, EC 2.5.1.3
   2-Methyl-4-amino-5-hydroxymethylpyrimidine diphosphate + 4-Methyl-5-(2-phosphoethyl)-thiazole => Diphosphate + Thiamin monophosphate  (default)
   Genes: I6I72_RS12125 [I6I72_12125]

438. Thiamine-phosphate kinase, EC 2.7.4.16
   ATP + Thiamin monophosphate => ADP + Thiamine diphosphate  (default)
   Genes: I6I72_RS00915 [I6I72_00915]

439. Thiamin pyrophosphatase, EC 3.6.1.-, 3.6.1.15
   H2O + Thiamine diphosphate => H+ + Phosphate + Thiamin monophosphate  (default)
   Genes: I6I72_RS07335 [I6I72_07335] or rdgB [I6I72_09915]

440. Trehalose-phosphatase, EC 3.1.3.12
   H2O + Alpha,alpha'-Trehalose 6-phosphate => Phosphate + Trehalose  (default)
   Genes: otsB [I6I72_09435]

441. UDP-N-acetylglucosamine-N-acetylmuramyl-(pentapeptide)pyrophosphoryl-undecaprenol N-acetylglucosamine transferase, EC 2.4.1.227
   UDP-N-acetyl-D-glucosamine + Undecaprenyl-diphospho-N-acetylmuramoyl-L-alanyl-D-glutamyl-meso-2,6-diaminopimeloyl-D-alanyl-D-alanine => H+ + Undecaprenyl-diphospho-N-acetylmuramoyl-(N-acetylglucosamine)-L-ala-D-glu-meso-2,6-diaminopimeloyl-D-ala-D-ala + UDP  (default)
   Genes: murG [I6I72_11665]

442. Xanthosine hydrolase, EC 3.2.2.1
   H2O + Xanthosine => D-Ribose + Xanthine  (default)
   Genes: uriH [I6I72_12820]

443. 3-hydroxyacyl-CoA dehydratase (3-hydroxyhexanoyl-CoA), EC 4.2.1.17, 4.2.1.74
   (S)-3-Hydroxyhexanoyl-CoA <=> H2O + Trans-Hex-2-enoyl-CoA  (default)
   Genes: I6I72_RS08000 [I6I72_08000] or I6I72_RS02450 [I6I72_02450]

444. 3-hydroxyacyl-CoA dehydratase (3-hydroxydecanoyl-CoA), EC 4.2.1.17, 4.2.1.74
   (S)-3-Hydroxydecanoyl-CoA <=> Trans-Dec-2-enoyl-CoA + H2O  (default)
   Genes: I6I72_RS08000 [I6I72_08000] or I6I72_RS02450 [I6I72_02450]

445. 3-hydroxyacyl-CoA dehydratase (3-hydroxydodecanoyl-CoA), EC 4.2.1.17, 4.2.1.74
   (S)-3-Hydroxydodecanoyl-CoA <=> Trans-Dodec-2-enoyl-CoA + H2O  (default)
   Genes: I6I72_RS08000 [I6I72_08000] or I6I72_RS02450 [I6I72_02450]

446. 3-hydroxyacyl-CoA dehydratase (3-hydroxytetradecanoyl-CoA), EC 4.2.1.17, 4.2.1.74
   (S)-3-Hydroxytetradecanoyl-CoA <=> H2O + Trans-Tetradec-2-enoyl-CoA  (default)
   Genes: I6I72_RS08000 [I6I72_08000] or I6I72_RS02450 [I6I72_02450]

447. 3-hydroxyacyl-CoA dehydratase (3-hydroxyhexadecanoyl-CoA), EC 4.2.1.17, 4.2.1.74
   (S)-3-Hydroxyhexadecanoyl-CoA <=> H2O + Trans-Hexadec-2-enoyl-CoA  (default)
   Genes: I6I72_RS08000 [I6I72_08000] or I6I72_RS02450 [I6I72_02450]

448. Fatty-acid-CoA thioesterase (hexadecanoate), EC 3.1.2.2, 3.1.2.22
   H2O + Palmitoyl-CoA (n-C16:0CoA) => CoA + H+ + Hexadecanoate (n-C16:0)  (default)
   Genes: I6I72_RS09560 [I6I72_09560] or I6I72_RS13045 [I6I72_13045]

449. Fatty acid  CoA ligase  hexadecanoate, EC 6.2.1.3
   ATP + CoA + Hexadecanoate (n-C16:0) => AMP + Palmitoyl-CoA (n-C16:0CoA) + Diphosphate  (default)
   Genes: I6I72_RS05385 [I6I72_05385]

450. Glycerol-3-phosphatase, EC 3.1.3.2, 3.1.3.21
   Glycerol 3-phosphate + H2O => Glycerol + Phosphate  (default)
   Genes: I6I72_RS13510 [I6I72_13510] or I6I72_RS11180 [I6I72_11180]

451. Glycerol kinase, EC 2.7.1.30
   ATP + Glycerol => ADP + Glycerol 3-phosphate + H+  (default)
   Genes: glpK [I6I72_08450]

452. 3-hydroxyacyl-CoA dehydrogenase (3-oxohexanoyl-CoA), EC 1.1.1.211, 1.1.1.35
   3-Oxohexanoyl-CoA + H+ + NADH <=> (S)-3-Hydroxyhexanoyl-CoA + NAD+  (default)
   Genes: I6I72_RS07985 [I6I72_07985] or I6I72_RS13870 [I6I72_03820]

453. 3-hydroxyacyl-CoA dehydrogenase (3-oxohexanoyl-CoA), EC 1.1.1.211, 1.1.1.35
   (S)-3-Hydroxyhexanoyl-CoA + NAD+ => 3-Oxohexanoyl-CoA + H+ + NADH  (default)
   Genes: I6I72_RS02425 [I6I72_02425]

454. 3-hydroxyacyl-CoA dehydrogenase (3-oxooctanoyl-CoA), EC 1.1.1.211, 1.1.1.35
   3-Oxooctanoyl-CoA + H+ + NADH <=> (S)-3-Hydroxyoctanoyl-CoA + NAD+  (default)
   Genes: I6I72_RS07985 [I6I72_07985] or I6I72_RS13870 [I6I72_03820]

455. 3-hydroxyacyl-CoA dehydrogenase (3-oxooctanoyl-CoA), EC 1.1.1.211, 1.1.1.35
   (S)-3-Hydroxyoctanoyl-CoA + NAD+ => 3-Oxooctanoyl-CoA + H+ + NADH  (default)
   Genes: I6I72_RS02425 [I6I72_02425]

456. 3-hydroxyacyl-CoA dehydrogenase (3-oxodecanoyl-CoA), EC 1.1.1.211, 1.1.1.35
   3-Oxodecanoyl-CoA + H+ + NADH <=> (S)-3-Hydroxydecanoyl-CoA + NAD+  (default)
   Genes: I6I72_RS07985 [I6I72_07985] or I6I72_RS13870 [I6I72_03820]

457. 3-hydroxyacyl-CoA dehydrogenase (3-oxodecanoyl-CoA), EC 1.1.1.211, 1.1.1.35
   (S)-3-Hydroxydecanoyl-CoA + NAD+ => 3-Oxodecanoyl-CoA + H+ + NADH  (default)
   Genes: I6I72_RS02425 [I6I72_02425]

458. 3-hydroxyacyl-CoA dehydrogenase (3-oxododecanoyl-CoA), EC 1.1.1.211, 1.1.1.35
   3-Oxododecanoyl-CoA + H+ + NADH <=> (S)-3-Hydroxydodecanoyl-CoA + NAD+  (default)
   Genes: I6I72_RS07985 [I6I72_07985] or I6I72_RS13870 [I6I72_03820]

459. 3-hydroxyacyl-CoA dehydrogenase (3-oxododecanoyl-CoA), EC 1.1.1.211, 1.1.1.35
   (S)-3-Hydroxydodecanoyl-CoA + NAD+ => 3-Oxododecanoyl-CoA + H+ + NADH  (default)
   Genes: I6I72_RS02425 [I6I72_02425]

460. 3-hydroxyacyl-CoA dehydrogenase (3-oxotetradecanoyl-CoA), EC 1.1.1.211, 1.1.1.35
   3-Oxotetradecanoyl-CoA + H+ + NADH <=> (S)-3-Hydroxytetradecanoyl-CoA + NAD+  (default)
   Genes: I6I72_RS07985 [I6I72_07985] or I6I72_RS13870 [I6I72_03820]

461. 3-hydroxyacyl-CoA dehydrogenase (3-oxotetradecanoyl-CoA), EC 1.1.1.211, 1.1.1.35
   (S)-3-Hydroxytetradecanoyl-CoA + NAD+ => 3-Oxotetradecanoyl-CoA + H+ + NADH  (default)
   Genes: I6I72_RS02425 [I6I72_02425]

462. 3-hydroxyacyl-CoA dehydrogenase (3-oxohexadecanoyl-CoA), EC 1.1.1.211, 1.1.1.35
   3-Oxohexadecanoyl-CoA + H+ + NADH <=> (S)-3-Hydroxyhexadecanoyl-CoA + NAD+  (default)
   Genes: I6I72_RS07985 [I6I72_07985] or I6I72_RS13870 [I6I72_03820]

463. 3-hydroxyacyl-CoA dehydrogenase (3-oxohexadecanoyl-CoA), EC 1.1.1.211, 1.1.1.35
   (S)-3-Hydroxyhexadecanoyl-CoA + NAD+ => 3-Oxohexadecanoyl-CoA + H+ + NADH  (default)
   Genes: I6I72_RS02425 [I6I72_02425]

464. Hypothetical enyme, EC 3.1.3.74
   H2O + Pyridoxamine 5'-phosphate => Phosphate + Pyridoxamine  (default)

465. Pyridoxamine kinase, EC 2.7.1.35
   ATP + Pyridoxamine => ADP + H+ + Pyridoxamine 5'-phosphate  (default)
   Genes: pdxY [I6I72_10970]